Paromomycin Action Pathway
Source: PathBank, through Pathway Commons. Organism: Homo sapiens.
Genes (0): 
Small molecules (3): ATP; adenosine 5'-monophosphate; diphosphate(4-)
The pairs below are inferred automatically from reactions and complexes. Any citations are for those, not for the pair itself.

Network:
- ATP is used to produce adenosine 5'-monophosphate, diphosphate(4-).